Pathway figure: Complex network of lysosomal quality control (QC) pathways, divided into early response (primarily repair), and late response (primarily clearance)
Paper: Lysosome heterogeneity and diversity mapped through its distinct cellular functions. Indira Chavan, et al. Cell Mol Life Sci. 2025 Dec;82(1). PMC12575878, F2
Automatic matches of the figure's words to Homo sapiens gene names (unchecked): ATG16L1, ITCH, NUFIP2, LRRK2, VPS13C, MTOR, TECPR1, TBC1D15, IST1, STK38

Caption: The complex network of lysosomal quality control (QC) pathways, divided into early response (primarily repair), and late response (primarily clearance). Ca2+ release is a hallmark early response of lysosomal membrane permeabilization (LMP). Following this, membrane repair can be ESCRT mediated, or via phosphoinositide-initiated membrane tethering and lipid transport (PITT). The latter requires the formation of transient ER-lysosome contacts and lysosome-directed lipid transport for efficient repair, which is facilitated by PI(4)P (synthesized locally by PI4K2A), ORP proteins ORP9/10/11 [70] and VPS13C (for ER-lysosome tethering) [51], and ATG2 (for lysosome-directed lipid transport) [70]. During mild damage, the autophagy protein and lipid scramblase ATG9 is recruited to redistribute phosphatidylethanolamine (PE) and alter membrane curvature to assist repair [69]. Another LMP hallmark is conjugation of Atg8-PE/LC3-II to the outer lysosomal membrane [165], which is directed by the v-ATPase-Atg16L1 complex, or TECPR1 coupled to exposed sphingomyelin [166]. LC3-PE and other signals recruit ubiquitin ligases and other factors for lysosomal repair or removal by autophagy (microautophagy and lysophagy) [163, 165]. LRRK2, a Parkinsons’ Disease protein, is recruited to damaged lysosomes by LC3 to restore cathepsin activity and lysosomal size [164]. This LC3 can also recruit the Rab7 GAP TBC1D15 which takes part in lysosomal tubulation [167]. A third LMP hallmark, primarily facilitating lysophagy upon sustained damage, is binding of galectins such as Gal-3, Gal-8 to the now-exposed luminal β-galactosides on the inner leaflet, which then acts as a signal for ESCRT recruitment, mTORC1 inhibition and lysophagy [41, 54, 168]. Finally, in some migratory cells, autolysosomes fuse with the basal plasma membrane and are extracellularly dispersed as migrasome-like bodies [169], while stress granules protect free mRNA during LMP by phase-separated sequestration [170]. Abbreviations: ALR: autophagic lysosomal reformation, Atg16L1: Autophagy Related 16 Like 1, ATG2/9: autophagy-related 2/9, GAP: GTPase activating protein, IST1: Increased Sodium Tolerance 1 Homolog, ITCH: Itchy E3 Ubiquitin Protein Ligase, LRRK2: Leucine Rich Repeat Kinase 2, NUFIP2: Nuclear FMR1 Interacting Protein 2, ORP: Oxysterol-binding protein-related protein, PI4K2A: phosphatidylinositol 4-kinase type 2 alpha, SPG20: Spastic Paraplegia 20, STK38: Serine/Threonine Kinase 38, TBC1D15: TBC1 Domain family member 15, TECPR1: tectonin beta-propeller repeat containing 1, VPS13C: Vacuolar protein sorting 13 C
